3-deoxy-D-manno-octulosonate biosynthesis in Dechloromonas aromatica (strain RCB)

Class: Carbohydrate biosynthesis

Sub-pathway: 3-deoxy-D-manno-octulosonate from D-ribulose 5-phosphate
Step 2 of 3: 2-dehydro-3-deoxyphosphooctonate aldolase, gene kdsA (Daro_2365), UniProt Q47DI0, EC 2.5.1.55
  D-arabinose 5-phosphate + phosphoenolpyruvate + H2O = 3-deoxy-alpha-D-manno-2-octulosonate-8-phosphate + phosphate [RHEA:14053]
  Location: Cytoplasm
  Evidence for the pathway: by sequence model
